# Amfr-Vcp-Ngly1 complex

Organism: Mus musculus
Source: CORUM
Cell line: COS1 cells
Purification: pull down
Reference: PMID 16709668

Subunits (3):
- Amfr (autocrine motility factor receptor): E3 ubiquitin-protein ligase AMFR
- Ngly1 (N-glycanase 1): Peptide-N(4)-(N-acetyl-beta-glucosaminyl)asparagine amidase
- Vcp (valosin containing protein): Transitional endoplasmic reticulum ATPase

Synonyms: Amfr\u2013p97\u2013PNGase complex
Functions: ERAD pathway
